Automatic matches of the figure's words to Homo sapiens gene names (unchecked): BAX, VIT, KEAP1

Caption: Reactive oxygen species (ROS) promote cellular inflammatory response and oxidative damage, which may impact cell and tissue viability in the lungs. The figure is a schematic illustration depicting the primary point of mutual interference between Nrf2 and NF-κB. Note the cellular regulation of Nrf2 and NF-κB under normal and stressed conditions. Both Nrf2 and NF-κB are nuclear transcription factors that balance and counteract each other’s activity. Note also that the predominant activation of the NF-κB pathway through ROS exposure (generated either endogenously and/or exogenously) promotes genotoxicity, lipid peroxidation, and protein degradation leading to cellular and tissue damage.
Paper: Assessing the Current State of Lung Cancer Chemoprevention: A Comprehensive Overview. Md Ashraf-Uz-Zaman, et al. Cancers (Basel). 2020 May;12(5):1265. PMC7281533, F4
Pathway figure: Reactive oxygen species (ROS) promote cellular inflammatory response and oxidative damage, which may impact cell and tissue viability in the lungs
